Organism: Yersinia pestis

Member: Bifunctional protein GlmU, gene glmU (YPO4119), UniProt Q8Z9S7, EC 2.7.7.23, 2.3.1.157
  alpha-D-glucosamine 1-phosphate + acetyl-CoA = N-acetyl-alpha-D-glucosamine 1-phosphate + CoA + H(+) [RHEA:13725]
  N-acetyl-alpha-D-glucosamine 1-phosphate + UTP + H(+) = UDP-N-acetyl-alpha-D-glucosamine + diphosphate [RHEA:13509]
  Cofactors: Mg(2+)
  Location: Cytoplasm
  Function: Catalyzes the last two sequential reactions in the de novo biosynthetic pathway for UDP-N-acetylglucosamine (UDP-GlcNAc). The C-terminal domain catalyzes the transfer of acetyl group from acetyl coenzyme A to glucosamine-1-phosphate (GlcN-1-P) to produce N-acetylglucosamine-1-phosphate (GlcNAc-1-P), which is converted into UDP-GlcNAc by the transfer of uridine 5-monophosphate (from uridine 5-triphosphate), a reaction catalyzed by the N-terminal domain.
  Evidence for the pathway: by sequence model

Pathway: LPS lipid A biosynthesis (bacterial outer membrane biogenesis) in Yersinia pestis.
